Curated chemical-gene interactions, Comparative Toxicogenomics Database
Organism: organism not stated

The compound results in increased activity of protein:
- NFE2L2 (PMID 18482591)

Effects on cell and tissue processes:
- the compound affects endocrine signaling (PMID 26988364)
- the compound affects regulation of tolerance induction dependent upon immune response (PMID 26988364)

Compound: Carbamates (MeSH D002219)
